An enzyme

Reaction:
- ATP + [3-methyl-2-oxobutanoate dehydrogenase (acetyl-transferring)] = ADP + [3-methyl-2-oxobutanoate dehydrogenase (acetyl-transferring)] phosphate

Reactions in KEGG:
- ATP + [3-Methyl-2-oxobutanoate dehydrogenase (2-methylpropanoyl-transferring)] <=> ADP + [3-Methyl-2-oxobutanoate dehydrogenase (2-methylpropanoyl-transferring)] phosphate (R03516)

Substrates:
- ATP; [3-methyl-2-oxobutanoate dehydrogenase (acetyl-transferring)]

Products:
- ADP; [3-methyl-2-oxobutanoate dehydrogenase (acetyl-transferring)] phosphate

The enzyme described above: [3-methyl-2-oxobutanoate dehydrogenase (acetyl-transferring)] kinase
EC 2.7.11.4
Class: Transferases > Transferring phosphorus-containing groups > Protein-serine/threonine kinases
Systematic name: ATP:[3-methyl-2-oxobutanoate dehydrogenase (acetyl-transferring)] phosphotransferase
Also called: BCK; BCKD kinase; BCODH kinase; branched-chain alpha-ketoacid dehydrogenase kinase; branched-chain 2-oxo acid dehydrogenase kinase; branched-chain keto acid dehydrogenase kinase; branched-chain oxo acid dehydrogenase kinase (phosphorylating); STK2

Comment:
- The enzyme has no activating compound but is specific for its substrate. It is a mitochondrial enzyme associated with the branched-chain 2-oxoacid dehydrogenase complex. Phosphorylation inactivates EC 1.2.4.4, 3-methyl-2-oxobutanoate dehydrogenase (2-methylpropanoyl-transferring).

Orthologs:
- [3-methyl-2-oxobutanoate dehydrogenase (acetyl-transferring)] kinase (BCKDK, K00905): human BCKDK

History:
- EC 2.7.11.4 created 1986 as EC 2.7.1.115, transferred 2005 to EC 2.7.11.4

References:
- Paxton R and Harris RA. Isolation of rabbit liver branched chain alpha-ketoacid dehydrogenase and regulation by phosphorylation. J Biol Chem 257:14433-9 (1982) PMID:7142221
- Wynn RM et al. Tetrameric assembly and conservation in the ATP-binding domain of rat branched-chain alpha-ketoacid dehydrogenase kinase. J Biol Chem 275:30512-9 (2000) PMID:10903321
- Chuang JL et al. The C-terminal hinge region of lipoic acid-bearing domain of E2b is essential for domain interaction with branched-chain alpha-keto acid dehydrogenase kinase. J Biol Chem 277:36905-8 (2002) PMID:12189132
- Popov KM et al. Mitochondrial alpha-ketoacid dehydrogenase kinases: a new family of protein kinases. Adv Second Messenger Phosphoprotein Res 31:105-11 (1997) PMID:9344245
